Subunit: STUB1
Organism: Homo sapiens

Complexes listed under this subunit:
- HSPA1A, STUB1 [PDB; PDB:9dya]
- CHIC2 x4, STUB1 x4 [PDB; PDB:8suv]
- MAPT x2, STUB1 x2 [PDB; PDB:8fyu, PDB:8gck]
- N-NOS-CHIP-HSP70-1 complex: HSPA1A, NOS1, STUB1 [CORUM; PMID 15466472]
- ubiquitin conjugating enzyme complex: UBE2V1, STUB1 [Compleat; PMID 16307917, 16129784]
- STUB1 x2 [PDB; PDB:7tb1, PDB:8ehz, PDB:6efk, PDB:9dry, PDB:6nsv, PDB:8f16, PDB:8f17, PDB:8f15]